Organism: Pseudomonas aeruginosa PAO1
Source: PAMDB

## Proteins
Cysteine desulfurase (iscS, PA3814)

## Metabolites
L-cysteine; L-alanine

Pathway: alanine biosynthesis III (PWY0-1021)